# Vidofludimus calcium (USAN)
KEGG drug D13128
Also called: Vidofludimus calcium monohydrate

Properties
* Formula: (C20H17FNO4)2. 2H2O. Ca
* Exact mass: 784.2120
* Mol weight: 784.81

Efficacy
* Immunosuppressant, Dihydroorotate dehydrogenase inhibitor

Targets
* DHODH

Pathways of the targets
* Pyrimidine metabolism (hsa00240)

Classification
* Target-based classification of drugs > Enzymes > Oxidoreductases (EC1) > Dehydrogenases > DHODH

Comment
* Treatment of progressive and relapsing forms of Multiple sclerosis
* Chemical structure group: DG03352

Cross-references
* CAS: 2728666-90-6
* PubChem: 513757665
